Methanogenesis from CO(2) in Methanococcus maripaludis (strain C5 / ATCC BAA-1333)

Class: One-carbon metabolism

Sub-pathway: 5,10-methenyl-5,6,7,8-tetrahydromethanopterin from CO(2)
Step 3 of 3: Methenyltetrahydromethanopterin cyclohydrolase, gene mch (MmarC5_0399), UniProt A4FWY5, EC 3.5.4.27
  5,10-methenyl-5,6,7,8-tetrahydromethanopterin + H2O = N(5)-formyl-5,6,7,8-tetrahydromethanopterin + H(+) [RHEA:19053]
  Location: Cytoplasm
  Function: Catalyzes the reversible interconversion of 5-formyl-H(4)MPT to methenyl-H(4)MPT(+).
  Evidence for the pathway: by sequence model

Sub-pathway: 5,10-methylene-5,6,7,8-tetrahydromethanopterin from 5,10-methenyl-5,6,7,8-tetrahydromethanopterin (coenzyme F420 route)
Step 1 of 1: F420-dependent methylenetetrahydromethanopterin dehydrogenase, gene mtd (MmarC5_1303), UniProt A4FZG7, EC 1.5.98.1
  5,10-methylenetetrahydromethanopterin + oxidized coenzyme F420-(gamma-L-Glu)(n) + 2 H(+) = 5,10-methenyl-5,6,7,8-tetrahydromethanopterin + reduced coenzyme F420-(gamma-L-Glu)(n) [RHEA:16721]
  Function: Catalyzes the reversible reduction of methenyl-H(4)MPT(+) to methylene-H(4)MPT.
  Evidence for the pathway: by sequence model

Sub-pathway: 5,10-methylene-5,6,7,8-tetrahydromethanopterin from 5,10-methenyl-5,6,7,8-tetrahydromethanopterin (hydrogen route)
Step 1 of 1: 5,10-methenyltetrahydromethanopterin hydrogenase, gene hmd (MmarC5_1551), UniProt A4G064, EC 1.12.98.2
  5,10-methenyl-5,6,7,8-tetrahydromethanopterin + H2 = 5,10-methylenetetrahydromethanopterin + H(+) [RHEA:20017]
  Function: Catalyzes the reversible reduction of methenyl-H(4)MPT(+) to methylene-H(4)MPT.
  Evidence for the pathway: by sequence model

Sub-pathway: methyl-coenzyme M from 5,10-methylene-5,6,7,8-tetrahydromethanopterin
Step 2 of 2: Tetrahydromethanopterin S-methyltransferase subunit B, gene mtrB (MmarC5_0013), UniProt A4FVW2, EC 7.2.1.4
  5-methyl-5,6,7,8-tetrahydromethanopterin + coenzyme M + 2 Na(+)(in) = 5,6,7,8-tetrahydromethanopterin + methyl-coenzyme M + 2 Na(+)(out) [RHEA:53492]
  Location: Cell membrane; Single-pass membrane protein
  Evidence for the pathway: by sequence model
Step 2 of 2: Tetrahydromethanopterin S-methyltransferase subunit C, gene mtrC (MmarC5_0014), UniProt A4FVW3, EC 7.2.1.4
  5-methyl-5,6,7,8-tetrahydromethanopterin + coenzyme M + 2 Na(+)(in) = 5,6,7,8-tetrahydromethanopterin + methyl-coenzyme M + 2 Na(+)(out) [RHEA:53492]
  Location: Cell membrane; Multi-pass membrane protein
  Evidence for the pathway: by sequence model
Step 2 of 2: Tetrahydromethanopterin S-methyltransferase subunit E, gene mtrE (MmarC5_0016), UniProt A4FVW5, EC 7.2.1.4
  5-methyl-5,6,7,8-tetrahydromethanopterin + coenzyme M + 2 Na(+)(in) = 5,6,7,8-tetrahydromethanopterin + methyl-coenzyme M + 2 Na(+)(out) [RHEA:53492]
  Location: Cell membrane; Multi-pass membrane protein
  Evidence for the pathway: by sequence model
Step 2 of 2: Tetrahydromethanopterin S-methyltransferase subunit H, gene mtrH (MmarC5_0009), UniProt A4FVV8, EC 7.2.1.4
  5-methyl-5,6,7,8-tetrahydromethanopterin + coenzyme M + 2 Na(+)(in) = 5,6,7,8-tetrahydromethanopterin + methyl-coenzyme M + 2 Na(+)(out) [RHEA:53492]
  Function: Part of a complex that catalyzes the formation of methyl-coenzyme M and tetrahydromethanopterin from coenzyme M and methyl-tetrahydromethanopterin. This is an energy-conserving, sodium-ion translocating step. MtrH catalyzes the transfer of the methyl group from methyl-tetrahydromethanopterin to the corrinoid prosthetic group of MtrA.
  Evidence for the pathway: by sequence model
